References for The Dynorphin Channel-forming Neuropeptide (Dynorphin) Family (TC 1.C.89)
============================================================

Hugonin, L., V. Vukojević, G. Bakalkin, and A. Gräslund. (2008). Calcium influx into phospholipid vesicles caused by dynorphin neuropeptides. Biochim. Biophys. Acta. 1778: 1267-1273.